Nlrc3 (MGI:MGI:2444070)
Organism: Mus musculus
Type: Gene Ontology causal activity model

Annotated activities:
- Nlrc3 has molecular function inhibitor activity; directly negatively regulates (-) molecular_function; part of negative regulation of canonical NF-kappaB signal transduction [direct assay, genetic interaction: PMID 22863753]
- Nlrc3 acts causally upstream of or within negative regulation of canonical NF-kappaB signal transduction [mutant phenotype, sequence orthology: GO_REF:0000008, PMID 22863753]
- Nlrc3 acts causally upstream of or within response to lipopolysaccharide [mutant phenotype: PMID 22863753]
- Traf6 has no recorded molecular function [direct assay: PMID 22863753]
- Nlrc3 acts causally upstream of or within regulation of protein ubiquitination [direct assay: PMID 22863753]
- Nlrc3 has protein binding; input Traf6 [physical interaction: PMID 22863753]